Target: RUBCN
Organism: Homo sapiens
Identifier: Q92622
Protein name: Run domain Beclin-1-interacting and cysteine-rich domain-containing protein

Regulation collected from pathway and interaction resources:
UVRAG (UV radiation resistance-associated gene protein) activates RUBCN [HINT, InnateDB, IntAct, KEGG, SPIKE; PMID 20562859, 21062745, 22493499, 33961781, 34386498, 35271311, 22423967]
Signalling regulators without a cited paper, each inhibits RUBCN: RUBCNL [KEGG-MEDICUS]
AR (Androgen receptor) regulates transcription of RUBCN [HTRIdb; PMID 20610535]
FOXP3 (Forkhead box protein P3) regulates transcription of RUBCN [HTRIdb; PMID 20554955]
Binding partners, no direction known: EGFR [HINT, IntAct; PMID 24034250, 25594178, 35512704]

Intercellular roles and location: intracellular